Organism: Homo sapiens
EC: 3.1.11.-, 2.7.11.1
General function: Involved in nucleoside diphosphate kinase activity
Specific function: Major role in the synthesis of nucleoside triphosphates other than ATP. The ATP gamma phosphate is transferred to the NDP beta phosphate via a ping-pong mechanism, using a phosphorylated active-site intermediate.
Domains: NDK (PF00334)

Reactions
Adenosine triphosphate + nucleoside diphosphate = ADP+nucleoside triphosphate (experimental data)
reaction R00124 (experimental data)
reaction R00156 (experimental data)
reaction R00330 (experimental data)
reaction R00570 (experimental data)
reaction R00722 (experimental data)
reaction R01137 (experimental data)
reaction R01857 (experimental data)
reaction R02093 (experimental data)
reaction R02326 (experimental data)
reaction R02331 (experimental data)
reaction R03530 (experimental data)

Pathways
Purine metabolism (map00230); Pyrimidine metabolism (map00240)

Associated metabolites
Magnesium; Adenosine triphosphate; Guanosine triphosphate; Thymidine 5'-triphosphate; Cytidine triphosphate; ADP; Guanosine diphosphate; CDP; dTDP; Uridine 5'-diphosphate; Uridine triphosphate; IDP; Inosine triphosphate; dADP; Deoxyadenosine triphosphate; dGDP; dGTP; dCDP; dCTP; dUDP; Deoxyuridine triphosphate; dIDP; 2'-Deoxyinosine triphosphate

Gene Ontology
Biological process: CTP biosynthetic process; GTP biosynthetic process; UTP biosynthetic process; left/right pattern formation
Cellular component: centrosome
Function: adenyl ribonucleotide binding; binding; catalytic activity; phosphotransferase activity, phosphate group as acceptor; transferase activity; transferase activity, transferring phosphorus-containing groups; nucleoside binding; purine nucleoside binding; adenyl nucleotide binding; atp binding; nucleoside diphosphate kinase activity
Molecular function: nucleoside diphosphate kinase activity; ATP binding; metal ion binding
Process: nucleobase, nucleoside and nucleotide metabolic process; nucleobase, nucleoside, nucleotide and nucleic acid metabolic process; cellular nitrogen compound metabolic process; nitrogen compound metabolic process; metabolic process; pyrimidine nucleotide biosynthetic process; pyrimidine ribonucleoside triphosphate biosynthetic process; ctp biosynthetic process; nucleoside phosphate metabolic process; nucleotide metabolic process; pyrimidine nucleotide metabolic process; purine ribonucleoside triphosphate biosynthetic process; pyrimidine nucleoside triphosphate biosynthetic process; purine nucleoside triphosphate biosynthetic process; purine nucleotide biosynthetic process; gtp biosynthetic process; purine nucleotide metabolic process; utp biosynthetic process

References
PMID 14702039, PMID 15489334, PMID 16710414

Protein: Nucleoside diphosphate kinase 7 (gene NME7, UniProt Q9Y5B8, HMDBP00110, locus 1q24); also called NDK 7, NDP kinase 7, nm23-H7